MNXR201828: reaction in the MetaNetX namespace

Reaction: harmol + dimethylallyl diphosphate = diphosphate + 6-(3-dimethylallyl)harmol
Mass and charge balanced.

The same reaction in each source database:
- Rhea 72983: harmol + dimethylallyl diphosphate = 6-(3-dimethylallyl)harmol + diphosphate
